taurine degradation IV

Organism: Escherichia coli K-12 MG1655
Source: EcoCyc 27.1

Reaction steps:
1. taurine + 2-oxoglutarate + oxygen => H+ + 2-aminoacetaldehyde + sulfite + succinate + CO2 (EC 1.14.11.17; RXN0-299)
   enzyme: α-ketoglutarate-dependent taurine dioxygenase, encoded by tauD (b0368); cofactors: Fe2+; activated by L-ascorbate; inhibited by EDTA, Zn2+, Cu2+, Ni2+, Co2+, N-oxalylglycine (competitive); Km taurine 19 µM, 2-oxoglutarate 9 µM, 2-oxoglutarate 32 µM, taurine 52 µM, 2-oxoglutarate 11 µM, taurine 55 µM; kcat taurine 3 /s, taurine 3.3 /s; evidence: experimental, PMID 9287300, 16643838. Note: [PMID 9287300] and [PMID 17350690] utilized an assay that measures sulfite formation via 5,5'-dithio-bis-2-nitrobenzoate.   [PMID 16643838] utilized a coupled enzyme assay involving succinyl-CoA synthetase, pyruvate kinase and lactate dehydrogenase, measuring succinate production. In an uncoupled reaction without taurine, the Km for 2-oxoglutarate was 20 μM and the Kcat was 0.06 s^-1.

Genes (1): tauD

Identifier: PWY0-981
Pathway class: Taurine Degradation
Linked pathways: taurine -> taurine ABC transporter
Evidence: experimental
References: PMID 9287300

Summary:
Under sulfate starvation conditions, E. coli can utilize taurine and other aliphatic sulfonates in the environment as alternative sulfur sources for growth. The tauABCD transcription unit encodes the taurine ABC transporter and an α-ketoglutarate-dependent taurine dioxygenase TauD, which oxygenolytically cleaves taurine and releases sulfite. Expression of tauABCD is induced by sulfate starvation and gene tauD is expressed only under these conditions. The tauABCD genes are fully repressed when E. coli is grown in the presence of sulfate. Their expression is dependent on Cbl and CysB [PMID 8808933, 9401024, 9287300, 12741810]. The sulfite produced by TauD can be reduced to hydrogen sulfide by assimilatory sulfite reductase (NADPH) and utilized for L-cysteine biosynthesis.

Review: [PMID 11479697]
